Heme A biosynthesis in Arabidopsis thaliana (Mouse-ear cress)

Class: Porphyrin-containing compound metabolism

Sub-pathway: heme A from heme O
Step 1 of 1: Heme A synthase COX15, gene COX15 (At5g56090), UniProt Q9FKT8, EC 1.17.99.9
  Fe(II)-heme o + 2 A + H2O => Fe(II)-heme a + 2 AH2 [RHEA:63388]
  Cofactors: heme b
  Location: Mitochondrion inner membrane; Multi-pass membrane protein
  Function: Catalyzes the second reaction in the biosynthesis of heme A, a prosthetic group of mitochondrial cytochrome c oxidase (CcO). Heme A is synthesized from heme B by two sequential enzymatic reactions catalyzed by heme O synthase (HOS) and heme A synthase (HAS). HAS catalyzes the conversion of heme O to heme A by two successive hydroxylations of the methyl group at C8, in a reaction that involves matrix ferredoxin and ferredoxin reductase. The first hydroxylation forms heme I, the second hydroxylation results in an unstable dihydroxymethyl group, which spontaneously dehydrates, resulting in the formyl group of heme A.
  Evidence for the pathway: by similarity
